Candidate Homo sapiens genes, from OCR of the figure and alias matching: EPB41, SAT1, NDUFAB1

Caption: (A) Unlocking fungal cryptic secondary metabolites via deletion of SumO protein. (B) Proposed biosynthetic pathway of asperthecin (38) generated from genetic and chemical analysis.
Paper: Unlocking Fungal Cryptic Natural Products. Yi-Ming Chiang, et al. Nat Prod Commun. ;4(11):1505-1510. PMC3101174, F8
Pathway figure: Unlocking fungal cryptic secondary metabolites via deletion of SumO protein
